# Pathways in cancer (links and references)
KEGG reference pathway map05200

[Related pathways]
PPAR signaling pathway (map03320)
MAPK signaling pathway (map04010)
Calcium signaling pathway (map04020)
cAMP signaling pathway (map04024)
Cytokine-cytokine receptor interaction (map04060)
HIF-1 signaling pathway (map04066)
Cell cycle (map04110)
p53 signaling pathway (map04115)
mTOR signaling pathway (map04150)
PI3K-Akt signaling pathway (map04151)
Apoptosis (map04210)
Wnt signaling pathway (map04310)
Notch signaling pathway (map04330)
Hedgehog signaling pathway (map04340)
TGF-beta signaling pathway (map04350)
VEGF signaling pathway (map04370)
Focal adhesion (map04510)
ECM-receptor interaction (map04512)
Adherens junction (map04520)
JAK-STAT signaling pathway (map04630)
Estrogen signaling pathway (map04915)

[References]
Weinberg RA. The biology of cancer Garland Science, Taylor & Francis Group, LLC (2007)
Hanahan D and Weinberg RA. The hallmarks of cancer. Cell 100:57-70 (2000) doi:10.1016/S0092-8674(00)81683-9
Grady WM. Genomic instability and colon cancer. Cancer Metastasis Rev 23:11-27 (2004) doi:10.1023/A:1025861527711
Soreide K et al. Microsatellite instability in colorectal cancer. Br J Surg 93:395-406 (2006) doi:10.1002/bjs.5328
Anwar S et al. Hereditary non-polyposis colorectal cancer: an updated review. Eur J Surg Oncol 26:635-45 (2000) doi:10.1053/ejso.2000.0974
Takayama T et al. Colorectal cancer: genetics of development and metastasis. J Gastroenterol 41:185-92 (2006) doi:10.1007/s00535-006-1801-6
Lynch HT and de la Chapelle A. Hereditary colorectal cancer. N Engl J Med 348:919-32 (2003) doi:10.1056/NEJMra012242
Rajagopalan H et al. The significance of unstable chromosomes in colorectal cancer. Nat Rev Cancer 3:695-701 (2003) doi:10.1038/nrc1165
Behrens J. Cadherins and catenins: role in signal transduction and tumor progression. Cancer Metastasis Rev 18:15-30 (1999) doi:10.1023/A:1006200102166
Behrens J. The role of the Wnt signalling pathway in colorectal tumorigenesis. Biochem Soc Trans 33:672-5 (2005) doi:10.1042/BST0330672
Behrens J and Lustig B. The Wnt connection to tumorigenesis. Int J Dev Biol 48:477-87 (2004) doi:10.1387/ijdb.041815jb
Polakis P. The adenomatous polyposis coli (APC) tumor suppressor. Biochim Biophys Acta 1332:F127-47 (1997) PMID:9196022
Janssen KP. Murine models of colorectal cancer: studying the role of oncogenic K-ras. Cell Mol Life Sci 60:495-506 (2003) doi:10.1007/s000180300041
Adjei AA. Blocking oncogenic Ras signaling for cancer therapy. J Natl Cancer Inst 93:1062-74 (2001) doi:10.1093/jnci/93.14.1062
Arakawa H. Netrin-1 and its receptors in tumorigenesis. Nat Rev Cancer 4:978-87 (2004) doi:10.1038/nrc1504
Mehlen P and Fearon ER. Role of the dependence receptor DCC in colorectal cancer pathogenesis. J Clin Oncol 22:3420-8 (2004) doi:10.1200/JCO.2004.02.019
Peltomaki P. DNA mismatch repair and cancer. Mutat Res 488:77-85 (2001) doi:10.1016/S1383-5742(00)00058-2
Li F et al. TGF-beta signaling in colon cancer cells. World J Surg 29:306-11 (2005) doi:10.1007/s00268-004-7813-6
Roman C et al. TGF-beta and colorectal carcinogenesis.
Watson AJ. An overview of apoptosis and the prevention of colorectal cancer. Crit Rev Oncol Hematol 57:107-21 (2006) doi:10.1016/j.critrevonc.2005.06.005
Watson AJ. Apoptosis and colorectal cancer. Gut 53:1701-9 (2004) doi:10.1136/gut.2004.052704
Houlston RS. What we could do now: molecular pathology of colorectal cancer. Mol Pathol 54:206-14 (2001) doi:10.1136/mp.54.4.206
Von Hoff D et al. Pancreatic cancer Jones and Bartlett publishers (2005)
Niitsu Y and Yokota J (ed). [Oncogenes and Tumor Suppressor Genes for Medical Oncologist] (In Japanese) Nankodo (1999)
Bardeesy N and DePinho RA. Pancreatic cancer biology and genetics. Nat Rev Cancer 2:897-909 (2002) doi:10.1038/nrc949
Bardeesy N et al. The genetics of pancreatic adenocarcinoma: a roadmap for a mouse model. Semin Cancer Biol 11:201-18 (2001) doi:10.1006/scbi.2000.0371
Cowgill SM and Muscarella P. The genetics of pancreatic cancer. Am J Surg 186:279-86 (2003) doi:10.1016/S0002-9610(03)00226-5
Hezel AF et al. Genetics and biology of pancreatic ductal adenocarcinoma. Genes Dev 20:1218-49 (2006) doi:10.1101/gad.1415606
Shields JM et al. Understanding Ras: 'it ain't over 'til it's over'. Trends Cell Biol 10:147-54 (2000) doi:10.1016/S0962-8924(00)01740-2
Holbro T et al. The ErbB receptors and their role in cancer progression. Exp Cell Res 284:99-110 (2003) doi:10.1016/S0014-4827(02)00099-X
Marmor MD et al. Signal transduction and oncogenesis by ErbB/HER receptors. Int J Radiat Oncol Biol Phys 58:903-13 (2004) doi:10.1016/j.ijrobp.2003.06.002
DeArmond D et al. Autocrine-mediated ErbB-2 kinase activation of STAT3 is required for growth factor independence of pancreatic cancer cell lines. Oncogene 22:7781-95 (2003) doi:10.1038/sj.onc.1206966
Wei D et al. Stat3 activation regulates the expression of vascular endothelial growth factor and human pancreatic cancer angiogenesis and metastasis. Oncogene 22:319-29 (2003) doi:10.1038/sj.onc.1206122
Toyonaga T et al. Blockade of constitutively activated Janus kinase/signal transducer and activator of transcription-3 pathway inhibits growth of human pancreatic cancer. Cancer Lett 201:107-16 (2003) doi:10.1016/S0304-3835(03)00482-8
Schmid RM. Genetic basis of pancreatic cancer. Best Pract Res Clin Gastroenterol 16:421-33 (2002) doi:10.1053/bega.2002.0316
Elliott RL and Blobe GC. Role of transforming growth factor Beta in human cancer. J Clin Oncol 23:2078-93 (2005) doi:10.1200/JCO.2005.02.047
Rudkin TM and Foulkes WD. BRCA2: breaks, mistakes and failed separations. Trends Mol Med 11:145-8 (2005) doi:10.1016/j.molmed.2005.02.003
Venkitaraman AR. Functions of BRCA1 and BRCA2 in the biological response to DNA damage. J Cell Sci 114:3591-8 (2001)
Soni D et al. Genetics of glioblastoma multiforme: mitogenic signaling and cell cycle pathways converge. J Clin Neurosci 12:1-5 (2005) doi:10.1016/j.jocn.2004.04.001
Zhu Y and Parada LF. The molecular and genetic basis of neurological tumours. Nat Rev Cancer 2:616-26 (2002) doi:10.1038/nrc866
Holland EC. Gliomagenesis: genetic alterations and mouse models. Nat Rev Genet 2:120-9 (2001) doi:10.1038/35052535
Bansal K et al. Molecular biology of human gliomas. Technol Cancer Res Treat 5:185-94 (2006) doi:10.1177/153303460600500302
Tabuchi K (ed). [Gliomas: Research and therapy] (In Japanese) Springer-Verlag Tokyo (2006)
Kapoor GS and O'Rourke DM. Mitogenic signaling cascades in glial tumors. Neurosurgery 52:1425-34; discussion 1434-5 (2003) doi:10.1227/01.NEU.0000065135.28143.39
Hulleman E and Helin K. Molecular mechanisms in gliomagenesis. Adv Cancer Res 94:1-27 (2005) doi:10.1016/S0065-230X(05)94001-3
Schlessinger J. Cell signaling by receptor tyrosine kinases. Cell 103:211-25 (2000) doi:10.1016/S0092-8674(00)00114-8
Ng HK and Lam PY. The molecular genetics of central nervous system tumors. Pathology 30:196-202 (1998) PMID:9643506
Knobbe CB et al. Pten signaling in gliomas. Neuro-oncol 4:196-211 (2002) doi:10.1093/neuonc/4.3.196
Kondo T et al. Pathogenetic mechanisms in thyroid follicular-cell neoplasia. Nat Rev Cancer 6:292-306 (2006) doi:10.1038/nrc1836
Chiloeches A and Marais R. Is BRAF the Achilles' Heel of thyroid cancer? Clin Cancer Res 12:1661-4 (2006) doi:10.1158/1078-0432.CCR-06-0051
Reddi HV et al. The paired box-8/peroxisome proliferator-activated receptor-gamma oncogene in thyroid tumorigenesis. Endocrinology 148:932-5 (2007) doi:10.1210/en.2006-0926
Santoro M et al. RET/PTC activation in papillary thyroid carcinoma: European Journal of Endocrinology Prize Lecture. Eur J Endocrinol 155:645-653 (2006) doi:10.1530/eje.1.02289
Pierotti MA and Greco A. Oncogenic rearrangements of the NTRK1/NGF receptor. Cancer Lett 232:90-8 (2006) doi:10.1016/j.canlet.2005.07.043
Sobrinho-Simoes M et al. Molecular pathology of well-differentiated thyroid carcinomas. Virchows Arch 447:787-93 (2005) doi:10.1007/s00428-005-0065-5
Gimm O. Thyroid cancer. Cancer Lett 163:143-56 (2001) doi:10.1016/S0304-3835(00)00697-2
Williams D. Cancer after nuclear fallout: lessons from the Chernobyl accident. Nat Rev Cancer 2:543-9 (2002) doi:10.1038/nrc845
Steffen B et al. The molecular pathogenesis of acute myeloid leukemia. Crit Rev Oncol Hematol 56:195-221 (2005) doi:10.1016/j.critrevonc.2004.10.012
Tenen DG. Disruption of differentiation in human cancer: AML shows the way. Nat Rev Cancer 3:89-101 (2003) doi:10.1038/nrc989
Choudhary C et al. Signal transduction of oncogenic Flt3. Int J Hematol 82:93-9 (2005) doi:10.1532/IJH97.05090
Stirewalt DL and Radich JP. The role of FLT3 in haematopoietic malignancies. Nat Rev Cancer 3:650-65 (2003) doi:10.1038/nrc1169
Martelli AM et al. Phosphoinositide 3-kinase/Akt signaling pathway and its therapeutical implications for human acute myeloid leukemia. Leukemia 20:911-28 (2006) doi:10.1038/sj.leu.2404245
Lennartsson J et al. Normal and oncogenic forms of the receptor tyrosine kinase kit. Stem Cells 23:16-43 (2005) doi:10.1634/stemcells.2004-0117
Lorsbach RB and Downing JR. The role of the AML1 transcription factor in leukemogenesis. Int J Hematol 74:258-65 (2001) doi:10.1007/BF02982058
Mizuki M et al. Suppression of myeloid transcription factors and induction of STAT response genes by AML-specific Flt3 mutations. Blood 101:3164-73 (2003) doi:10.1182/blood-2002-06-1677
Mikesch JH et al. The emerging role of Wnt signaling in the pathogenesis of acute myeloid leukemia. Leukemia 21:1638-47 (2007) doi:10.1038/sj.leu.2404732
Mueller BU et al. ATRA resolves the differentiation block in t(15;17) acute myeloid leukemia by restoring PU.1 expression. Blood 107:3330-8 (2006) doi:10.1182/blood-2005-07-3068
Ren R. Mechanisms of BCR-ABL in the pathogenesis of chronic myelogenous leukaemia. Nat Rev Cancer 5:172-83 (2005) doi:10.1038/nrc1567
Deininger MW et al. The molecular biology of chronic myeloid leukemia. Blood 96:3343-56 (2000)
Calabretta B and Perrotti D. The biology of CML blast crisis. Blood 103:4010-22 (2004) doi:10.1182/blood-2003-12-4111
Faderl S et al. The biology of chronic myeloid leukemia. N Engl J Med 341:164-72 (1999) doi:10.1056/NEJM199907153410306
Mitani K. Molecular mechanisms of leukemogenesis by AML1/EVI-1. Oncogene 23:4263-9 (2004) doi:10.1038/sj.onc.1207777
Dong M and Blobe GC. Role of transforming growth factor-beta in hematologic malignancies. Blood 107:4589-96 (2006) doi:10.1182/blood-2005-10-4169
Kurokawa M et al. The t(3;21) fusion product, AML1/Evi-1, interacts with Smad3 and blocks transforming growth factor-beta-mediated growth inhibition of myeloid cells. Blood 92:4003-12 (1998) PMID:9834202
Brusa G et al. p53 loss of function enhances genomic instability and accelerates clonal evolution of murine myeloid progenitors expressing the p(210)BCR-ABL tyrosine kinase. Haematologica 88:622-30 (2003)
Baldwin AS. Control of oncogenesis and cancer therapy resistance by the transcription factor NF-kappaB. J Clin Invest 107:241-6 (2001) doi:10.1172/JCI11991
Shin I et al. PKB/Akt mediates cell-cycle progression by phosphorylation of p27(Kip1) at threonine 157 and modulation of its cellular localization. Nat Med 8:1145-52 (2002) doi:10.1038/nm759
Tilli CM et al. Molecular aetiology and pathogenesis of basal cell carcinoma. Br J Dermatol 152:1108-24 (2005) doi:10.1111/j.1365-2133.2005.06587.x
Saldanha G et al. Basal cell carcinoma: a dermatopathological and molecular biological update. Br J Dermatol 148:195-202 (2003) doi:10.1046/j.1365-2133.2003.05151.x
Daya-Grosjean L and Couve-Privat S. Sonic hedgehog signaling in basal cell carcinomas. Cancer Lett 225:181-92 (2005) doi:10.1016/j.canlet.2004.10.003
Tsai KY and Tsao H. The genetics of skin cancer. Am J Med Genet C Semin Med Genet 131C:82-92 (2004) doi:10.1002/ajmg.c.30037
Athar M et al. Hedgehog signalling in skin development and cancer. Exp Dermatol 15:667-77 (2006) doi:10.1111/j.1600-0625.2006.00473.x
Rubin AI et al. Basal-cell carcinoma. N Engl J Med 353:2262-9 (2005) doi:10.1056/NEJMra044151
Saldanha G. The Hedgehog signalling pathway and cancer.
Saldanha G et al. Nuclear beta-catenin in basal cell carcinoma correlates with increased proliferation. Br J Dermatol 151:157-64 (2004) doi:10.1111/j.1365-2133.2004.06048.x
Pasca di Magliano M and Hebrok M. Hedgehog signalling in cancer formation and maintenance. Nat Rev Cancer 3:903-11 (2003) doi:10.1038/nrc1229
Reifenberger J et al. Somatic mutations in the PTCH, SMOH, SUFUH and TP53 genes in sporadic basal cell carcinomas. Br J Dermatol 152:43-51 (2005) doi:10.1111/j.1365-2133.2005.06353.x
Cohen MM Jr. The hedgehog signaling network. Am J Med Genet A 123:5-28 (2003) doi:10.1002/ajmg.a.20495
Yamazaki F et al. Immunohistochemical detection for nuclear beta-catenin in sporadic basal cell carcinoma. Br J Dermatol 145:771-7 (2001) doi:10.1046/j.1365-2133.2001.04468.x
Erb P et al. Role of apoptosis in basal cell and squamous cell carcinoma formation. Immunol Lett 100:68-72 (2005) doi:10.1016/j.imlet.2005.06.008
Toftgard R. Hedgehog signalling in cancer. Cell Mol Life Sci 57:1720-31 (2000) doi:10.1007/PL00000654
Miller AJ and Mihm MC Jr. Melanoma. N Engl J Med 355:51-65 (2006) doi:10.1056/NEJMra052166
Chin L. The genetics of malignant melanoma: lessons from mouse and man. Nat Rev Cancer 3:559-70 (2003) doi:10.1038/nrc1145
Takata M and Saida T. Genetic alterations in melanocytic tumors. J Dermatol Sci 43:1-10 (2006) doi:10.1016/j.jdermsci.2006.05.002
Chudnovsky Y et al. Melanoma genetics and the development of rational therapeutics. J Clin Invest 115:813-24 (2005) doi:10.1172/JCI24808
Merlino G. Cancer biology: the weakest link? Nature 436:33-5 (2005) doi:10.1038/436033a
Garraway LA et al. Integrative genomic analyses identify MITF as a lineage survival oncogene amplified in malignant melanoma. Nature 436:117-22 (2005) doi:10.1038/nature03664
Levy C et al. MITF: master regulator of melanocyte development and melanoma oncogene. Trends Mol Med 12:406-14 (2006) doi:10.1016/j.molmed.2006.07.008
Tsao H et al. Genetic interaction between NRAS and BRAF mutations and PTEN/MMAC1 inactivation in melanoma. J Invest Dermatol 122:337-41 (2004) doi:10.1046/j.0022-202X.2004.22243.x
Gruss C and Herlyn M. Role of cadherins and matrixins in melanoma. Curr Opin Oncol 13:117-23 (2001) doi:10.1097/00001622-200103000-00006
Thompson JF et al. Cutaneous melanoma. Lancet 365:687-701 (2005) doi:10.1016/S0140-6736(05)17951-3
Omholt K et al. NRAS and BRAF mutations arise early during melanoma pathogenesis and are preserved throughout tumor progression. Clin Cancer Res 9:6483-8 (2003)
Hussein MR. The TP53 tumor suppressor gene and melanoma tumorigenesis: is there a relationship? Tumour Biol 25:200-7 (2004) doi:10.1159/000081103
Lazar-Molnar E et al. Autocrine and paracrine regulation by cytokines and growth factors in melanoma. Cytokine 12:547-54 (2000) doi:10.1006/cyto.1999.0614
Cohen HT and McGovern FJ. Renal-cell carcinoma. N Engl J Med 353:2477-90 (2005) doi:10.1056/NEJMra043172
Pavlovich CP and Schmidt LS. Searching for the hereditary causes of renal-cell carcinoma. Nat Rev Cancer 4:381-93 (2004) doi:10.1038/nrc1364
Linehan WM et al. The genetic basis of cancer of the kidney. J Urol 170:2163-72 (2003) doi:10.1097/01.ju.0000096060.92397.ed
Birchmeier C et al. Met, metastasis, motility and more. Nat Rev Mol Cell Biol 4:915-25 (2003) doi:10.1038/nrm1261
Kim WY and Kaelin WG. Role of VHL gene mutation in human cancer. J Clin Oncol 22:4991-5004 (2004) doi:10.1200/JCO.2004.05.061
Sudarshan S et al. HIF and fumarate hydratase in renal cancer. Br J Cancer 96:403-7 (2007) doi:10.1038/sj.bjc.6603547
Sudarshan S et al. Mechanisms of disease: hereditary leiomyomatosis and renal cell cancer--a distinct form of hereditary kidney cancer. Nat Clin Pract Urol 4:104-10 (2007) doi:10.1038/ncpuro0711
Bodmer D et al. Understanding familial and non-familial renal cell cancer. Hum Mol Genet 11:2489-98 (2002) doi:10.1093/hmg/11.20.2489
Mitra AP et al. Molecular pathways in invasive bladder cancer: new insights into mechanisms, progression, and target identification. J Clin Oncol 24:5552-64 (2006) doi:10.1200/JCO.2006.08.2073
Wolff EM et al. Mechanisms of Disease: genetic and epigenetic alterations that drive bladder cancer. Nat Clin Pract Urol 2:502-10 (2005) doi:10.1038/ncpuro0318
Wu XR. Urothelial tumorigenesis: a tale of divergent pathways. Nat Rev Cancer 5:713-25 (2005) doi:10.1038/nrc1697
Brown NS et al. Thymidine phosphorylase induces carcinoma cell oxidative stress and promotes secretion of angiogenic factors. Cancer Res 60:6298-302 (2000)
Bellmunt J et al. Novel approaches with targeted therapies in bladder cancer. Therapy of bladder cancer by blockade of the epidermal growth factor receptor family. Crit Rev Oncol Hematol 46 Suppl:S85-104 (2003) doi:10.1016/S1040-8428(03)00067-2
Sugano K and Kakizoe T. Genetic alterations in bladder cancer and their clinical applications in molecular tumor staging. Nat Clin Pract Urol 3:642-52 (2006) doi:10.1038/ncpuro0649
Dunn KL et al. The Ras-MAPK signal transduction pathway, cancer and chromatin remodeling. Biochem Cell Biol 83:1-14 (2005) doi:10.1139/o04-121
Williams SG and Stein JP. Molecular pathways in bladder cancer. Urol Res 32:373-85 (2004) doi:10.1007/s00240-003-0345-y
Nelson WG et al. Prostate cancer. N Engl J Med 349:366-81 (2003) doi:10.1056/NEJMra021562
Li L et al. The emerging role of the PI3-K-Akt pathway in prostate cancer progression. Prostate Cancer Prostatic Dis 8:108-18 (2005) doi:10.1038/sj.pcan.4500776
Pienta KJ and Bradley D. Mechanisms underlying the development of androgen-independent prostate cancer. Clin Cancer Res 12:1665-71 (2006) doi:10.1158/1078-0432.CCR-06-0067
Feldman BJ and Feldman D. The development of androgen-independent prostate cancer. Nat Rev Cancer 1:34-45 (2001) doi:10.1038/35094009
Heinlein CA and Chang C. Androgen receptor in prostate cancer. Endocr Rev 25:276-308 (2004) doi:10.1210/er.2002-0032
Koivisto P et al. Androgen receptor gene and hormonal therapy failure of prostate cancer. Am J Pathol 152:1-9 (1998) PMID:9422516
Zhao XY et al. Glucocorticoids can promote androgen-independent growth of prostate cancer cells through a mutated androgen receptor. Nat Med 6:703-6 (2000) doi:10.1038/76287
Macri E and Loda M. Role of p27 in prostate carcinogenesis. Cancer Metastasis Rev 17:337-44 (1998) doi:10.1023/A:1006133620914
Steers WD. 5alpha-reductase activity in the prostate. Urology 58:17-24; discussion 24 (2001) doi:10.1016/S0090-4295(01)01299-7
Lin D et al. Effects of human and rat glutathione S-transferases on the covalent DNA binding of the N-acetoxy derivatives of heterocyclic amine carcinogens in vitro: a possible mechanism of organ specificity in their carcinogenesis. Cancer Res 54:4920-6 (1994) PMID:8069858
Grimes CA and Jope RS. The multifaceted roles of glycogen synthase kinase 3beta in cellular signaling. Prog Neurobiol 65:391-426 (2001) doi:10.1016/S0301-0082(01)00011-9
Ryan AJ et al. Endometrial cancer. Cell Tissue Res 322:53-61 (2005) doi:10.1007/s00441-005-1109-5
Lax SF. Molecular genetic pathways in various types of endometrial carcinoma: from a phenotypical to a molecular-based classification. Virchows Arch 444:213-23 (2004) doi:10.1007/s00428-003-0947-3
Shiozawa T and Konishi I. Early endometrial carcinoma: clinicopathology, hormonal aspects, molecular genetics, diagnosis, and treatment. Int J Clin Oncol 11:13-21 (2006) doi:10.1007/s10147-005-0546-1
Hecht JL and Mutter GL. Molecular and pathologic aspects of endometrial carcinogenesis. J Clin Oncol 24:4783-91 (2006) doi:10.1200/JCO.2006.06.7173
Matias-Guiu X et al. Molecular pathology of endometrial hyperplasia and carcinoma. Hum Pathol 32:569-77 (2001) doi:10.1053/hupa.2001.25929
Slomovitz BM et al. Her-2/neu overexpression and amplification in uterine papillary serous carcinoma. J Clin Oncol 22:3126-32 (2004) doi:10.1200/JCO.2004.11.154
Saffari B et al. Amplification and overexpression of HER-2/neu (c-erbB2) in endometrial cancers: correlation with overall survival. Cancer Res 55:5693-8 (1995) PMID:7585656
Kim D and Chung J. Akt: versatile mediator of cell survival and beyond. J Biochem Mol Biol 35:106-15 (2002) doi:10.5483/bmbrep.2002.35.1.106
Sanchez-Cespedes M. Dissecting the genetic alterations involved in lung carcinogenesis. Lung Cancer 40:111-21 (2003) doi:10.1016/S0169-5002(03)00033-3
Kaye FJ. Molecular biology of lung cancer. Lung Cancer 34 Suppl 2:S35-41 (2001) doi:10.1016/S0169-5002(01)00342-7
Shivapurkar N et al. Apoptosis and lung cancer: a review. J Cell Biochem 88:885-98 (2003) doi:10.1002/jcb.10440
Sartorius UA and Krammer PH. Upregulation of Bcl-2 is involved in the mediation of chemotherapy resistance in human small cell lung cancer cell lines. Int J Cancer 97:584-92 (2002) doi:10.1002/ijc.10096
Adhikary S and Eilers M. Transcriptional regulation and transformation by Myc proteins. Nat Rev Mol Cell Biol 6:635-45 (2005) doi:10.1038/nrm1703
Spruck C et al. A CDK-independent function of mammalian Cks1: targeting of SCF(Skp2) to the CDK inhibitor p27Kip1. Mol Cell 7:639-50 (2001) doi:10.1016/S1097-2765(01)00210-6
Buttery RC et al. Small cell lung cancer: the importance of the extracellular matrix. Int J Biochem Cell Biol 36:1154-60 (2004) doi:10.1016/S1357-2725(03)00261-9
Yamada KM and Araki M. Tumor suppressor PTEN: modulator of cell signaling, growth, migration and apoptosis. J Cell Sci 114:2375-82 (2001)
Rintoul RC and Sethi T. The role of extracellular matrix in small-cell lung cancer. Lancet Oncol 2:437-42 (2001) doi:10.1016/S1470-2045(00)00421-6
Ekedahl J et al. Expression of inhibitor of apoptosis proteins in small- and non-small-cell lung carcinoma cells. Exp Cell Res 279:277-90 (2002) doi:10.1006/excr.2002.5608
Osada H and Takahashi T. Genetic alterations of multiple tumor suppressors and oncogenes in the carcinogenesis and progression of lung cancer. Oncogene 21:7421-34 (2002) doi:10.1038/sj.onc.1205802
Yokota J et al. Genetic alterations responsible for metastatic phenotypes of lung cancer cells. Clin Exp Metastasis 20:189-93 (2003) doi:10.1023/a:1022978932215
Aviel-Ronen S et al. K-ras mutations in non-small-cell lung carcinoma: a review. Clin Lung Cancer 8:30-8 (2006) doi:10.3816/CLC.2006.n.030
Pfeifer GP and Dammann R. Methylation of the tumor suppressor gene RASSF1A in human tumors. Biochemistry (Mosc) 70:576-83 (2005) doi:10.1007/s10541-005-0151-y
Altucci L and Gronemeyer H. The promise of retinoids to fight against cancer. Nat Rev Cancer 1:181-93 (2001) doi:10.1038/35106036
Virmani AK et al. Promoter methylation and silencing of the retinoic acid receptor-beta gene in lung carcinomas. J Natl Cancer Inst 92:1303-7 (2000) doi:10.1093/jnci/92.16.1303
Hirsch FR et al. Epidermal growth factor family of receptors in preneoplasia and lung cancer: perspectives for targeted therapies. Lung Cancer 41 Suppl 1:S29-42 (2003) doi:10.1016/S0169-5002(03)00137-5
Panani AD and Roussos C. Cytogenetic and molecular aspects of lung cancer. Cancer Lett 239:1-9 (2006) doi:10.1016/j.canlet.2005.06.030
Mitsuuchi Y and Testa JR. Cytogenetics and molecular genetics of lung cancer. Am J Med Genet 115:183-8 (2002) doi:10.1002/ajmg.10692
Breuer RH et al. Molecular pathology of non-small-cell lung cancer. Respiration 72:313-30 (2005) doi:10.1159/000085376
Piyathilake CJ et al. Differential expression of growth factors in squamous cell carcinoma and precancerous lesions of the lung. Clin Cancer Res 8:734-44 (2002)
Awaya H et al. Gene amplification and protein expression of EGFR and HER2 by chromogenic in situ hybridisation and immunohistochemistry in atypical adenomatous hyperplasia and adenocarcinoma of the lung. J Clin Pathol 58:1076-80 (2005) doi:10.1136/jcp.2004.025585
Lappano R and Maggiolini M. G protein-coupled receptors: novel targets for drug discovery in cancer. Nat Rev Drug Discov 10:47-60 (2011) doi:10.1038/nrd3320
O'Hayre M et al. Novel insights into G protein and G protein-coupled receptor signaling in cancer. Curr Opin Cell Biol 27:126-35 (2014) doi:10.1016/j.ceb.2014.01.005
Dorsam RT and Gutkind JS. G-protein-coupled receptors and cancer. Nat Rev Cancer 7:79-94 (2007) doi:10.1038/nrc2069
PubMed ids linked to this entry: 10403855, 10453277, 10505543, 10647931, 10740269, 10835690, 10843728, 10944551, 11057895, 11071626, 11078609, 11103787, 11130178, 11160144, 11165748, 11170304, 11223406, 11224709, 11253051, 11276000, 11407945, 11431710, 11459867, 11463388, 11477132, 11527574, 11559746, 11707511, 11720739, 11721960, 11736900, 11750244, 11807782, 11895903, 11900250, 11902573, 11905738, 12079267, 12084351, 12094241, 12154354, 12243753, 12244301, 12351585, 12379883, 12407699, 12459728, 12468433, 12545153, 12563308, 12588368, 12616528, 12621137, 12648469, 12711111, 12737309, 12741677, 12762887, 12801837, 12850530, 12867060, 12878745, 12894244, 12946833, 12951584, 12951588, 14556242, 14580692, 14586404, 14634372, 14685170, 14695152, 14737121, 14747944, 14967450, 14982876, 15000146, 15009714, 15082523, 15109562, 15122209, 15156182, 15270885, 15284264, 15310786, 15349822, 15468170, 15479695, 15551095, 15557758, 15573119, 15611513, 15625120, 15639402, 15656799, 15711891, 15719031, 15721476, 15724144, 15746962, 15774796, 15823750, 15841168, 15942304, 15947972, 15948711, 15948971, 15978322, 16001050, 16001072, 16042571, 16054233, 16064138, 16095998, 16110317, 16112428, 16146838, 16189154, 16189702, 16236521, 16242838, 16248975, 16306523, 16326109, 16339096, 16352814, 16474624, 16484590, 16508724, 16551846, 16551847, 16555243, 16557281, 16642045, 16699851, 16700615, 16702400, 16750612, 16822996, 16870043, 16881963, 16899407, 16946003, 17028294, 17062879, 17149381, 17158541, 17211469, 17251915, 17287871, 17554387, 21193867, 24508914, 7585656, 8069858, 9643506, 9834202, 9196022, 9422516
